EC 1.7.1.6: azobenzene reductase (BRENDA) (part 3 of 6)

Protein in Shewanella oneidensis: azoR (Q8E990) [Yang 2013a]; studied in [Yang 2013b]; azr (Q8EBE0) [Lu 2014]
Substrates and products in Shewanella oneidensis: methyl red + NADH + H+ -> ? + NAD+ [Yang 2013a]; methyl red + NADPH + H+ -> ? + NADP+ [Yang 2013a]; 4-dimethylaminoazobenzene-2'-carboxylic acid + 2 NADH + 2 H+ -> anthranilate + N,N'-dimethylaminoaniline + 2 NAD+ (i.e. methyl red) [Yang 2013b]; generation of a coupled enzyme system constructed with azoreductase and glucose 1-dehydrogenase for removal of methyl red, method evaluation, overview. Artificial neural network modelling of the integrated enzyme system [Yang 2013b]; methyl red + 2 NADH + 2 H+ -> anthranilate + 4-amino-N,N-dimethylaniline + 2 NAD+ (i.e. 4-dimethylaminoazobenzene-2'-carboxylic acid) [Lu 2014]
Cofactors in Shewanella oneidensis: FMN [Yang 2013a]; NADH (preferred cofactor) [Yang 2013a]; NADH [Yang 2013b, Lu 2014]
Metals and ions in Shewanella oneidensis: Mg2+ (activation, optimum concentration 25 mM giving 126% of initial activity) [Yang 2013a]; Ca2+ (activates 1.84fold at 25 mM) [Lu 2014]; Mg2+ (activates 1.28fold at 25 mM) [Lu 2014]
Activators (+) in Shewanella oneidensis: dodecyl trimethyl ammonium bromide [Lu 2014]; sodium dodecyl benzene sulfonate [Lu 2014]
Inhibitors (-) in Shewanella oneidensis: Zn2+ (5 mM, 30% residual activity) [Yang 2013a]; Cd2+ (complete inhibition at 25 mM) [Lu 2014]; cetyl dimethylethyl ammonium bromide [Lu 2014]; Cetylpyridinium chloride [Lu 2014]; Mn2+ (inhibits at 25 mM) [Lu 2014]; SDS [Lu 2014]; tetradecylammonium bromide [Lu 2014]; Zn2+ (inhibits at 25 mM) [Lu 2014]
KM in Shewanella oneidensis: 0.0028 mM for Methyl red (cosubstrate NADPH, pH 6.5, 25°C) [Yang 2013a]; 0.0092 mM for Methyl red (cosubstrate NADH, pH 6.5, 25°C) [Yang 2013a]; 0.48 mM for NADH (pH 6.5, 25°C) [Yang 2013a]; 0.941 mM for NADPH (pH 6.5, 25°C) [Yang 2013a]; 0.00476 mM for Methyl red (recombinant chimeric fusion protein AZR-GDH, pH 7.0, 40°C) [Lu 2014]; 0.00916 mM for Methyl red (recombinant wild-type AZR, pH 7.0, 40°C) [Lu 2014]
kcat in Shewanella oneidensis: 82.17 s-1 for Methyl red (recombinant wild-type AZR, pH 7.0, 40°C) [Lu 2014]; 102.92 s-1 for Methyl red (recombinant chimeric fusion protein AZR-GDH, pH 7.0, 40°C) [Lu 2014]
kcat/KM in Shewanella oneidensis: 30 mM-1 s-1 for NADPH (pH 6.5, 25°C) [Yang 2013a]; 210 mM-1 s-1 for NADH (pH 6.5, 25°C) [Yang 2013a]; 6760 mM-1 s-1 for Methyl red (cosubstrate NADPH, pH 6.5, 25°C) [Yang 2013a]; 8970 mM-1 s-1 for Methyl red (cosubstrate NADH, pH 6.5, 25°C) [Yang 2013a]; 8970.5 mM-1 s-1 for Methyl red (recombinant wild-type AZR, pH 7.0, 40°C) [Lu 2014]; 21621.8 mM-1 s-1 for Methyl red (recombinant chimeric fusion protein AZR-GDH, pH 7.0, 40°C) [Lu 2014]
Specific activity in Shewanella oneidensis: 156.1 µmol/min/mg (pH 6.5, 25°C) [Yang 2013a]; 184.6 µmol/min/mg (presence of 25 microM FMN, pH 6.5, 25°C) [Yang 2013a]; 153.16 µmol/min/mg (purified wild-type AZR, 40°C, pH 7.0, substrate methyl red) [Lu 2014]; 160.62 µmol/min/mg (purified recombinant fusion protein AZR-GDH, 40°C, pH 7.0, substrate methyl red) [Lu 2014]
Variants in Shewanella oneidensis: construction of a chimeric artificial bifunctional enzyme chimeric enzyme composed of the two oligomeric enzymes, azoreductase (AZR) from Shewanella oneidensis MR-1 and the alkaline-resistant NAD(P)-dependent glucose 1-dehydrogenase (LsGDH) from Lysinibacillus sphaericus G10. The reaction is extended to a recycling system. The fusion enzyme exhibits a higher stability and suitability for high-temperature application than the parental wild-type enzyme [Lu 2014]
Subunits in Shewanella oneidensis: x * 27000, SDS-PAGE [Yang 2013a]; x * 55000, recombinant chimeric fusion protein AZR-GDH, SDS-PAGE [Lu 2014]
Molecular weight in Shewanella oneidensis: 27000 Da (x * 27000, SDS-PAGE) [Yang 2013a]
pH optimum in Shewanella oneidensis: 6.5 [Yang 2013a]; 6.5 (assay at) [Yang 2013b]; 7 (recombinant chimeric fusion protein AZR-GDH) [Lu 2014]
pH range in Shewanella oneidensis: 5.5-7.5 (more than 50% of maximum activity) [Yang 2013a]; 4-9 (recombinant chimeric fusion protein AZR-GDH, activity range, profile overview) [Lu 2014]
Temperature optimum in Shewanella oneidensis: 40 °C (recombinant chimeric fusion protein AZR-GDH) [Lu 2014]
Temperature range in Shewanella oneidensis: 20-60 °C (recombinant chimeric fusion protein AZR-GDH, activity range, 63.2% and 4.0% of maximal activity at 55°C and 60°C, respectively. The residual activity of the parental wild-type azoreductase decreases to 1% at 55°C) [Lu 2014]
pH stability in Shewanella oneidensis: 4-8 (completely stable at pH 7.0-7.5, 50% activity remaining at pH 5.0 and pH 7.8, 20% activity remaining at pH 4.0 and pH 8.0) [Lu 2014]; 7-7.5 (purified recombinant chimeric fusion protein AZR-GDH, completely stable at) [Lu 2014]
Organic solvents in Shewanella oneidensis: Acetone (30%, no significant loss of activity) [Yang 2013a]; dimethyl sulfoxide (30%, no significant loss of activity) [Yang 2013a]; Ethanol (20%, no significant loss of activity) [Yang 2013a]; isopropanol (20%, no significant loss of activity) [Yang 2013a]; Methanol (30%, no significant loss of activity) [Yang 2013a]; propanol (10%, no significant loss of activity) [Yang 2013a]
Cloning in Shewanella oneidensis: expression in Escherichia coli [Yang 2013a]; recombinant enzyme expression in Escherichia coli [Yang 2013b]; functional recombinant expression of the chimeric gene GFA, in which both GDH stop codon and the sequence encoding AZR signal peptide are removed, in Escherichia coli strain BL21 from plasmid pET28a(+) [Lu 2014]
Purification in Shewanella oneidensis: recombinant enzyme from Escherichia coli [Yang 2013b]; recombinant chimeric fusion protein AZR-GDH from Escherichia coli strain BL21 [Lu 2014]
Application in Shewanella oneidensis: environmental protection (generation of a coupled enzyme system constructed with azoreductase and glucose 1-dehydrogenase for removal of methyl red, evaluation, overview) [Yang 2013b]
Names used in Shewanella oneidensis: AzoR [Yang 2013a]; SO 4396 [Yang 2013a]; azoreductase [Yang 2013b, Lu 2014]; AZR [Lu 2014]; NADPH-dependent azoreductase Azr (UniProt) [Lu 2014]

Protein in Bacillus sp. B29: azrB (C0STY0), azrC (C0STY1) [Ooi 2009]; azrC (C0STY1) [Ryan 2017]; studied in [Haghshenas 2016]
Reaction and mechanism in Bacillus sp. B29: N,N-dimethyl-1,4-phenylenediamine + aniline + 2 NADP+ = 4-(dimethylamino)azobenzene + 2 NADPH + 2 H+ (the catalytic reaction requires tautomerisation of the azo compound to a quinoneimine and provides a unifying mechanism for the reduction of azo substrates by azoreductases) [Ryan 2017]
Substrates and products in Bacillus sp. B29: 1-(2-pyridylazo)-2-naphthol + NADH + H+ -> ? [Ooi 2009]; acid red 88 + NADH + H+ -> ? [Ooi 2009]; ethyl red + NADH + H+ -> ? [Ooi 2009]; methyl orange + NADH + H+ -> ? [Ooi 2009]; methyl red + NADH + H+ -> ? [Ooi 2009]; new cossin + NADH + H+ -> ? [Ooi 2009]; orange I + NADH + H+ -> ? [Ooi 2009]; orange II + NADH + H+ -> ? [Ooi 2009]; sunset yellow FCF + NADH + H+ -> ? [Ooi 2009]; in general, the substrates of azoreductases do not make many specific hydrophilic interactions, which explains the ability of the active site to accommodate a range of hydrophobic substrates [Ryan 2017]; Orange I + NADPH + H+ -> ? + NADP+ [Ryan 2017]; enzyme AzrC interacts with azo dyes orange G, acid red 88, Sudan I, orange I, and methyl red. The hydrophobic azo dyes like acid red 88 binds more tightly to the AzrC protein [Haghshenas 2016]
Cofactors in Bacillus sp. B29: FMN [Ooi 2009]; NADH [Ooi 2009]; NADPH [Ryan 2017]
Inhibitors (-) in Bacillus sp. B29: Cibacron blue (a competitive NAD(P)H inhibitor) [Ryan 2017]
KM in Bacillus sp. B29: 0.0364 mM for NADH [Ooi 2009]; 0.037 mM for Methyl red [Ooi 2009]; 0.0611 mM for Methyl red [Ooi 2009]; 0.105 mM for NADH [Ooi 2009]
Specific activity in Bacillus sp. B29: substrate 1-(2-pyridylazo)-2-naphthol, relative activity 0.64%, methyl red 100% [Ooi 2009]; substrate 1-(2-pyridylazo)-2-naphthol, relative activity 23.2%, methyl red 100% [Ooi 2009]; substrate acid red 88, relative activity 0.12%, methyl red 100% [Ooi 2009]; substrate acid red 88, relative activity 12.2%, methyl red 100% [Ooi 2009]; substrate ethyl red, relative activity 113%, methyl red 100% [Ooi 2009]; substrate ethyl red, relative activity 146%, methyl red 100% [Ooi 2009]; substrate methyl orange, relative activity 0.21%, methyl red 100% [Ooi 2009]; substrate methyl orange, relative activity 0.93%, methyl red 100% [Ooi 2009]; substrate methyl red, relative activity 100% [Ooi 2009]; substrate new cossin, relative activity 0.1%, methyl red 100% [Ooi 2009]; substrate orange I, relative activity 0.03%, methyl red 100% [Ooi 2009]; substrate orange I, relative activity 1.26%, methyl red 100% [Ooi 2009]; substrate orange II, relative activity 0.01%, methyl red 100% [Ooi 2009]; substrate orange II, relative activity 0.29%, methyl red 100% [Ooi 2009]; substrate sunset yellow FCF, relative activity 0.16%, methyl red 100% [Ooi 2009]; 38.2 µmol/min/mg (substrate methyl red) [Ooi 2009]; 38.6 µmol/min/mg (substrate methyl red) [Ooi 2009]
Function in Bacillus sp. B29: evolution (phylogeny of azoreductases, overview) [Ryan 2017]; physiological function (bacterial azoreductases are associated with the activation of two classes of drug, azo drugs for the treatment of inflammatory bowel disease and nitrofuran antibiotics, mechanism of reduction of azo compounds, overview) [Ryan 2017]; physiological function (molecular dynamics study of biodegradation of azo dyes via their interactions with AzrC azoreductase, molecular dynamics simulations, overview. The active site residues Phe105 (A), Phe125 (B), Phe172 (B), and Pro132 (B) have been found as the most important hydrophobic residues whereas Asn104 (A), Tyr127 (B), and Asn187 (A) have a key role in making hydrogen bonds) [Haghshenas 2016]
Localisation in Bacillus sp. B29: azoreductases are primarily cytosolic enzymes, but have been shown to be secreted during exposure of bacteria to azo dyes [Ryan 2017]
Subunits in Bacillus sp. B29: homodimer (2 * 22900, determined by gel filtration) [Ooi 2009]; homodimer (2 * 23000, determined by gel filtration) [Ooi 2009]
Molecular weight in Bacillus sp. B29: 22900 Da [Ooi 2009]; 23000 Da [Ooi 2009]
pH optimum in Bacillus sp. B29: 7.4 (activity assay) [Ooi 2009]
pH range in Bacillus sp. B29: 5-11 [Ooi 2009]; 6.5-10 [Ooi 2009]
Temperature optimum in Bacillus sp. B29: 55 °C [Ooi 2009]; 70 °C [Ooi 2009]
Crystal structure in Bacillus sp. B29: structure of Orange I bound to AzrC, PDBs ID 3W79 [Ryan 2017]
Cloning in Bacillus sp. B29: into the vector pGEM-T and subsequently into pET3a for expression in Escherichia coli BL21DE3 cells [Ooi 2009]; phylogenetic tree [Ryan 2017]
Purification in Bacillus sp. B29: crude cell extracts are applied on a DEAE cellulose column, subsequently to an ammonium sulfate precipitation the enzyme solution is applied on a Butyl Toyopearl 650M column, finally a Sephacryl S200 column is used [Ooi 2009]; crude cell extracts are applied on a DEAE cellulose column, subsequently to an ammonium sulfate precipitation the enzyme solution is applied on a Phenyl Toyopearl 650M column, finally a Sephacryl S200 column is used [Ooi 2009]
Application in Bacillus sp. B29: industry (azoreductases are favorable for the development of biodegradation process for azo dyes) [Ooi 2009]; drug development (azoreductases from enteric bacteria are targets in the development of drugs for the treatment of colon related disorders) [Ryan 2017]
Names used in Bacillus sp. B29: azoreductase B [Ooi 2009]; azoreductase C [Ooi 2009]; AzrB [Ooi 2009]; AzrC [Ooi 2009, Ryan 2017, Haghshenas 2016]; azoreductase [Ryan 2017, Haghshenas 2016]; class 2 azoreductase [Ryan 2017]

Protein in Enterococcus faecium: D0EFL2 [Macwana 2009]
Substrates and products in Enterococcus faecium: acid red 88 + NAD(P)H + H+ -> ? [Macwana 2009]; acid red 88 + NADH + H+ -> ? + NAD+ [Macwana 2009]; congo red + NAD(P)H + H+ -> ? [Macwana 2009]; Congo red + NADH + H+ -> ? + NAD+ [Macwana 2009]; direct blue 15 + NAD(P)H + H+ -> ? [Macwana 2009]; direct blue 15 + NADH + H+ -> ? + NAD+ [Macwana 2009]; methyl red + 2 NADH + 2 H+ <=> anthranilate + N,N-dimethyl-1,4-phenylenediamine + 2 NAD+ [Macwana 2009]; methyl red + NAD(P)H + H+ -> ? [Macwana 2009]; methyl red + NADH + H+ -> ? + NAD+ [Macwana 2009]; methyl red + NADPH + H+ -> ? + NADP+ [Macwana 2009]; no substrates: ponceau S, tartrazine, amaranth [Macwana 2009]; orange II + NAD(P)H + H+ -> ? [Macwana 2009]; orange II + NADH + H+ -> ? + NAD+ [Macwana 2009]; Ponceau BS + NAD(P)H + H+ -> ? [Macwana 2009]; ponceau BS + NADH + H+ -> ? + NAD+ [Macwana 2009]
Cofactors in Enterococcus faecium: FMN [Macwana 2009]; NADH [Macwana 2009]; NADH (preferred over NADPH) [Macwana 2009]; NADPH [Macwana 2009]
KM in Enterococcus faecium: 0.0164 mM for Methyl red [Macwana 2009]; 0.0164 mM for Methyl red (pH 7.0, 25°C) [Macwana 2009]; 0.171 mM for NADH (pH 7.0, 25°C) [Macwana 2009]; 0.1714 mM for NADH [Macwana 2009]
kcat in Enterococcus faecium: 10 s-1 for NADH [Macwana 2009]; 10 s-1 for NADH (pH 7.0, 25°C) [Macwana 2009]; 17 s-1 for Methyl red [Macwana 2009]; 17 s-1 for Methyl red (pH 7.0, 25°C) [Macwana 2009]
kcat/KM in Enterococcus faecium: 60 mM-1 s-1 for NADH (pH 7.0, 25°C) [Macwana 2009]; 1000 mM-1 s-1 for Methyl red (pH 7.0, 25°C) [Macwana 2009]
Specific activity in Enterococcus faecium: 3.575 µmol/min/mg (substrate direct Blue 15, cofactor NADPH) [Macwana 2009]; 3.58 µmol/min/mg (substrate direct blue 15, cosubstrate NADPH, pH 7.0, 25°C) [Macwana 2009]; 3.699 µmol/min/mg (substrate direct Blue 15, cofactor NADH) [Macwana 2009]; 3.7 µmol/min/mg (substrate direct blue 15, cosubstrate NADH, pH 7.0, 25°C) [Macwana 2009]; 17 µmol/min/mg (substrate Congo red, cosubstrate NADPH, pH 7.0, 25°C) [Macwana 2009]; 17.02 µmol/min/mg (substrate congo red, cofactor NADPH) [Macwana 2009]; 18.18 µmol/min/mg (substrate orange II, cofactor NADH) [Macwana 2009]; 18.2 µmol/min/mg (substrate orange II, cosubstrate NADH, pH 7.0, 25°C) [Macwana 2009]; 20.7 µmol/min/mg (substrate Ponceau BS, cofactor NADH) [Macwana 2009]; 20.7 µmol/min/mg (substrate ponceau BS, cosubstrate NADH, pH 7.0, 25°C) [Macwana 2009]; 23.2 µmol/min/mg (substrate acid red 88, cosubstrate NADPH, pH 7.0, 25°C) [Macwana 2009]; 23.23 µmol/min/mg (substrate acid red 88, cofactor NADPH) [Macwana 2009]; 24.29 µmol/min/mg (substrate methyl red, cofactor NADPH) [Macwana 2009]; 24.3 µmol/min/mg (substrate methyl red, cosubstrate NADPH, pH 7.0, 25°C) [Macwana 2009]; 76.6 µmol/min/mg (substrate acid red 88, cosubstrate NADH, pH 7.0, 25°C) [Macwana 2009]; 76.63 µmol/min/mg (substrate acid red 88, cofactor NADH) [Macwana 2009]; 682 µmol/min/mg (substrate Congo red, cosubstrate NADH, pH 7.0, 25°C) [Macwana 2009]; 682.2 µmol/min/mg (substrate congo red, cofactor NADH) [Macwana 2009]; 5095 µmol/min/mg (substrate methyl red, cofactor NADH) [Macwana 2009]; 5095 µmol/min/mg (substrate methyl red, cosubstrate NADH, pH 7.0, 25°C) [Macwana 2009]
Subunits in Enterococcus faecium: x * 23000, SDS-PAGE [Macwana 2009]
Molecular weight in Enterococcus faecium: 23000 Da (determined by SDS-PAGE) [Macwana 2009]; 23000 Da (x * 23000, SDS-PAGE) [Macwana 2009]
pH optimum in Enterococcus faecium: 7-8 [Macwana 2009]; 7 (activity assay) [Macwana 2009]
Temperature optimum in Enterococcus faecium: 22 °C (activity assay at room temperature) [Macwana 2009]; 25 °C (assay at) [Macwana 2009]
Cloning in Enterococcus faecium: expression in Escherichia coli [Macwana 2009]; into the pCR2.1-TOPO vector and subsequently into pET15b for expression in Escherichia coli NovaBlue DE3 cells [Macwana 2009]
Purification in Enterococcus faecium: via the hexa-histidine tag [Macwana 2009]
Names used in Enterococcus faecium: acpD [Macwana 2009]; AzoEF1 [Macwana 2009]; azoreductase [Macwana 2009]

Protein in Bacillus subtilis: studied in [Chen 2006, Ryan 2017, Suzuki 2019]; azr (O07529) (ISW 1214) [Bafana 2008b]; azr (O07529) [Shobana 2012, Valenzuela-Garcia 2020]
Reaction and mechanism in Bacillus subtilis: N,N-dimethyl-1,4-phenylenediamine + aniline + 2 NADP+ = 4-(dimethylamino)azobenzene + 2 NADPH + 2 H+ (the catalytic reaction requires tautomerisation of the azo compound to a quinoneimine and provides a unifying mechanism for the reduction of azo substrates by azoreductases) [Ryan 2017]
Natural substrates and products in Bacillus subtilis: Cibacron Marine dye + NADPH + H+ <=> ? + NADP+ (reductive degradation) [Valenzuela-Garcia 2020]; Cr(VI) + NADPH + H+ <=> Cr(III) + NADP+ [Valenzuela-Garcia 2020]
Substrates and products in Bacillus subtilis: p-aminoazobenzene + ? -> aniline + p-phenylenediamine + ? [Chen 2006]; in general, the substrates of azoreductases do not make many specific hydrophilic interactions, which explains the ability of the active site to accommodate a range of hydrophobic substrates [Ryan 2017]; YhdA is characterized as an enzyme with azoreductase activity. The pure recombinant His10-YhdA protein efficiently catalyzes the reduction of Cr(VI) employing NADPH as a cofactor. The oxidoreductase possess the ability to reduce Cr(VI) to Cr(III), avoiding the intermediates Cr(V) and Cr(IV). The purified recombinant His10-YhdA protein displays a strong NADP(H)-dependent chromate reductase activity, overview [Valenzuela-Garcia 2020]; Acid Orange 52 + NADPH + H+ -> ? [Suzuki 2019]; Acid Red 88 + NADPH + H+ -> ? [Suzuki 2019]; Acid Yellow 23 + NADPH + H+ -> ? [Suzuki 2019]; Cibacron Marine + NADPH + H+ -> ? [Suzuki 2019]; Congo Red + NADPH + H+ -> ? [Suzuki 2019]; Direct Brown 44 + NADPH + H+ -> ? [Suzuki 2019]; Direct Red 80 + NADPH + H+ -> ? [Suzuki 2019]; Methyl Red + NADPH + H+ -> 2-aminobenzoic acid + N,N-dimethyl-1,4-phenylenediamine + NADP+ [Suzuki 2019]; Mordant Orange 1 + NADPH + H+ -> ? [Suzuki 2019]; Orange II + NADPH + H+ -> ? [Suzuki 2019]; Reactive Black 5 + NADPH + H+ -> ? [Suzuki 2019]; Reactive Orange 16 + NADPH + H+ -> ? [Suzuki 2019]; Reactive Red 120 + NADPH + H+ -> ? [Suzuki 2019]; Reactive Red 180 + NADPH + H+ -> ? [Suzuki 2019]; Reactive Red 22 + NADPH + H+ -> ? [Suzuki 2019]; Reactive Yellow 17 + NADPH + H+ -> ? [Suzuki 2019]
Cofactors in Bacillus subtilis: FMN [Bafana 2008b, Suzuki 2019]; NADPH [Bafana 2008b, Ryan 2017, Valenzuela-Garcia 2020]; FMN (YhdA uses NADPH as the electron donor to reduce the active-site FMN) [Valenzuela-Garcia 2020]; YhdA uses NADPH as the electron donor to reduce the active-site FMN. No activity with NADH [Valenzuela-Garcia 2020]; NADP+ [Valenzuela-Garcia 2020]
Inhibitors (-) in Bacillus subtilis: Cibacron blue (a competitive NAD(P)H inhibitor) [Ryan 2017]
KM in Bacillus subtilis: 7.26 mM for Cr(VI) (pH 7.5, 30°C, recombinant His10-tagged enzyme) [Valenzuela-Garcia 2020]; 37.3 mM for NADPH (pH 7.5, 30°C, recombinant His10-tagged enzyme) [Valenzuela-Garcia 2020]
Function in Bacillus subtilis: evolution (phylogeny of azoreductases, overview) [Ryan 2017]; physiological function (bacterial azoreductases are associated with the activation of two classes of drug, azo drugs for the treatment of inflammatory bowel disease and nitrofuran antibiotics, mechanism of reduction of azo compounds, overview) [Ryan 2017]; evolution (the Bacillus subtilis YhdA enzyme belongs to the family of NADPH-dependent flavin mononucleotide oxide reductases and possesses azo-reductase activity. YhdA possesses structural homology with chromate reductases (cf. EC 1.6.5.2), amino acid homology to the two bona fide chromate reductases YieF and ChrR from Escherichia coli and Pseudomonas putida, respectively, with the signature sequence LFVTPEYNXXXXXXLKNAIDXXS, sequence comparisons, overview) [Valenzuela-Garcia 2020]; physiological function (the bacterial flavin mononucleotide/NADPH-dependent oxidoreductase YhdA, widely distributed among Gram-positive bacilli, confers protection to cells from the cytotoxic effects of Cr(VI) and prevents the hypermutagenesis exhibited by a MutT/MutM/MutY-deficient strain. Additionally, a purified recombinant His10-YhdA protein displays a strong NADPH-dependent chromate reductase activity. In bacterial cells, YhdA counteracts the cytotoxic and genotoxic effects of intracellular and extracellular inducers of oxygen radicals, including those caused by hexavalent chromium. The enzyme upon overexpression confers protection on Bacillus subtilis from the cytotoxic effects promoted by Cr(VI) and counteracts the mutagenic effects of the reactive oxygen species (ROS)-promoted lesion 8-oxoguanine (8-OxoG). YhdA prevents the formation of mutations in Bacillus subtilis, mainly those that are increased in the absence of systems that repair 8-OxoG lesions) [Valenzuela-Garcia 2020]
Localisation in Bacillus subtilis: azoreductases are primarily cytosolic enzymes, but have been shown to be secreted during exposure of bacteria to azo dyes [Ryan 2017]
Subunits in Bacillus subtilis: x * 20000, about, recombinant His10-tagged enzyme, SDS-PAGE [Valenzuela-Garcia 2020]
pH optimum in Bacillus subtilis: 7.5 (recombinant enzyme) [Valenzuela-Garcia 2020]
Temperature optimum in Bacillus subtilis: 30 °C (recombinant enzyme) [Valenzuela-Garcia 2020]
Crystal structure in Bacillus subtilis: binding site analysis when enzyme is complexed with FMN. Amino acids Thr9, Arg11, Arg15, Thr16, Ser76, Val104, Ala105 and Gly106 are involved in hydrophilic interactions with the ligand, whereas the residues Glu73, Tyr74, His75 andAla105 exhibit hydrophobic interactions, too. Residue Gly110 has no interactiions with the ligand [Shobana 2012]
Cloning in Bacillus subtilis: phylogenetic tree [Ryan 2017]; gene yhdA, recombinant overexpression of His10-tagged enzyme in Escherichia coli strain Rosetta (DE3) [Valenzuela-Garcia 2020]
Application in Bacillus subtilis: drug development (azoreductases from enteric bacteria are targets in the development of drugs for the treatment of colon related disorders) [Ryan 2017]; environmental protection (anthropogenic activity has converted chromium (Cr), an element found in rocks, soils, plants, and animals, into a dangerous environmental pollutant. The activity of the pure oxidoreductase YhdA can be used for efficient bioremediation of Cr(VI)) [Valenzuela-Garcia 2020]; health protection, the activity of the pure oxidoreductase YhdA can be used for efficient bioremediation of Cr(VI), it counteracts the cytotoxic and genotoxic effects of oxygen radicals induced by intracellular factors and those generated during reduction of hexavalent chromium. Oxidoreductases that possess the ability to reduce Cr(VI) to Cr(III), avoiding the intermediates Cr(V) and Cr(IV), are of significant biotechnological value [Valenzuela-Garcia 2020]
Names used in Bacillus subtilis: azoreductase [Bafana 2008b, Ryan 2017]; bsAzoR [Ryan 2017]; class 2 azoreductase [Ryan 2017]; azo-reductase [Valenzuela-Garcia 2020]; BsuYhdA [Valenzuela-Garcia 2020]; flavin mononucleotide oxidoreductase [Valenzuela-Garcia 2020]; see also EC 1.6.5.2 [Valenzuela-Garcia 2020]; NADPH-dependent flavin mononucleotide oxide reductase [Valenzuela-Garcia 2020]; YhdA [Valenzuela-Garcia 2020, Suzuki 2019]; AZR [Suzuki 2019]

Protein in Shewanella xiamenensis: A0A073KHN9 [Zhang 2015]
Substrates and products in Shewanella xiamenensis: Congo red + NADH + H+ -> ? + NAD+ [Zhang 2015]; methyl orange + NADH + H+ -> ? + NAD+ [Zhang 2015]; methyl red + 2 NADH + 2 H+ -> anthranilate + 4-amino-N,N-dimethylaniline + 2 NAD+ (i.e. 4-dimethylaminoazobenzene-2'-carboxylic acid) [Zhang 2015]; substrate specificity: the catalytic efficiency of AzrS follows the descending order of methyl red, methyl orange, and congo red. The enzyme has a wide substrate range of azo dyes [Zhang 2015]
Cofactors in Shewanella xiamenensis: FMN (dependent on, best at 0.125 mM) [Zhang 2015]; AzrS shows activity with both NADH and NADPH. The maximum relative activity of AzrS with 0.875 mM NADPH or NADH is 28.1% and 100%, respectively, indicating that AzrS shows a preference for NADH rather than NADPH [Zhang 2015]; NADH (preferred cofactor) [Zhang 2015]; NADPH (low activity) [Zhang 2015]
Metals and ions in Shewanella xiamenensis: Ca2+ (activates at 5 mM) [Zhang 2015]; Co2+ (activates at 5 mM) [Zhang 2015]; Cr3+ (activates at 5 mM) [Zhang 2015]; Cu2+ (activates at 5 mM) [Zhang 2015]; Fe3+ (activates at 5 mM) [Zhang 2015]; K+ (activates at 5 mM) [Zhang 2015]; Mg2+ (41% activation at 5 mM, best activating cation) [Zhang 2015]; Mn2+ (activates at 5 mM) [Zhang 2015]; Na+ (activates at 5 mM) [Zhang 2015]; Zn2+ (activates at 5 mM) [Zhang 2015]
Inhibitors (-) in Shewanella xiamenensis: iodoacetamide (loss of 30.6% activity at 10% v/v) [Zhang 2015]
KM in Shewanella xiamenensis: Michaelis-Menten steady-state kinetics [Zhang 2015]; 0.1056 mM for Methyl orange (recombinant enzyme, pH 6.5, 22°C) [Zhang 2015]; 0.1593 mM for Methyl red (recombinant enzyme, pH 6.5, 22°C) [Zhang 2015]; 0.2792 mM for Congo red (recombinant enzyme, pH 6.5, 22°C) [Zhang 2015]
Specific activity in Shewanella xiamenensis: 254 µmol/min/mg (purified recombinant enzyme, pH 6.5, 22°C, substrate congo red) [Zhang 2015]; 5152 µmol/min/mg (purified recombinant enzyme, pH 6.5, 22°C, substrate methl orange) [Zhang 2015]; 97153 µmol/min/mg (purified recombinant enzyme, pH 6.5, 22°C, substrate methl red) [Zhang 2015]
Function in Shewanella xiamenensis: homologous modeling and molecular docking of AzrS for protein-ligand interactions analysis, using the the azoreductase structure from Escherichia coli strain JM109, PDB ID 1v4b. Methyl red and methyl orange formed the hydrogen bonds with His143, Gly140, Gly141 and Asn176 [Zhang 2015]
Subunits in Shewanella xiamenensis: x * 21300, about, sequence calculation, x * 40400, recombinant AzrS_32 with TrxA, DS-PAGE, x * 26200, recombinant untagged AzrS_28, SDS-PAGE, x * 25800, recombinant AzrS_20 with pelB signal peptide [Zhang 2015]
pH optimum in Shewanella xiamenensis: 6.5 [Zhang 2015]
pH range in Shewanella xiamenensis: 5-9 (activity range, profile overview) [Zhang 2015]
Temperature optimum in Shewanella xiamenensis: 20-30 °C [Zhang 2015]
Temperature range in Shewanella xiamenensis: 10-50 °C (activity range, profile overview) [Zhang 2015]
pI in Shewanella xiamenensis: 5.23 (sequence calculation) [Zhang 2015]
pH stability in Shewanella xiamenensis: 6-10 (most stable at pH 7.0-8.0, loss of activity at pH 5.0 and below) [Zhang 2015]
Thermal stability in Shewanella xiamenensis: 10-50 °C (most stable at 20°C, loss of activity at 60°C) [Zhang 2015]; 22 °C (AzrS is an oxygen-insensitive, FMN-dependent, robust against to organic solvent and has extremely high and stable activity at room temperature) [Zhang 2015]
Stability in Shewanella xiamenensis: AzrS is an oxygen-insensitive, FMN-dependent, robust against to organic solvent and has extremely high and stable activity at room temperature [Zhang 2015]
Organic solvents in Shewanella xiamenensis: 1-butanol (loss of 85.4% activity at 10% v/v) [Zhang 2015]; 1-propanol (loss of 40.9% activity at 10% v/v) [Zhang 2015]; Acetone (at 10% v/v, the enzyme is completely stable) [Zhang 2015]; chloroform (loss of 55.6% activity at 10% v/v) [Zhang 2015]; DMSO (loss of 12.2% activity at 10% v/v) [Zhang 2015]; Ethanol (loss of 7.6% activity at 10% v/v) [Zhang 2015]; isobutanol (loss of 73.8% activity at 10% v/v) [Zhang 2015]; isopropanol (gain of 5.8% activity at 10% v/v) [Zhang 2015]; Methanol (at 10% v/v, the enzyme is completely stable) [Zhang 2015]; AzrS is an oxygen-insensitive, FMN-dependent, robust against to organic solvent and has extremely high and stable activity at room temperature [Zhang 2015]; N,N-dimethylformamide (loss of 3.0% activity at 10% v/v) [Zhang 2015]; tert-Butanol (loss of 19.0% activity at 10% v/v) [Zhang 2015]
Cloning in Shewanella xiamenensis: gene azoR, DNA and amino acid sequence determination and analysis, phylogenetic analysis, recombinant expression of His-tagged enzyme in Escherichia coli strain BL21(DE3) from three different vectors pET32a, pET28a and pET20bI. pET32a contains an N-terminal Trx-tag encoding for a 109-amino-acid highly soluble polypeptide thioredoxin, TrxA, the pET28a is an original vector without special fusion protein, while pET20bI (similar to pET22b) contains an N-terminal pelB signal sequence for potential periplasmic localization resulting in recombinant enzymes of molecular weight of 40.4 kDa, 26.2 kDa and 25.8 kDa, respectively. Recombinant AzrS_32 is soluble by 98%, AzrS_28 by 90%, while AzrS_20 is mostly accumulated as inclusion bodies, that have no activity, although pelB leads the target protein to the periplasmic space, where there is a more favorable environment for folding and disulfide bond formation. By contrast, the protein amount of AzrS_28 (i.e. 278 mg/l) is slightly higher than that of AzrS_32 (i.e. 253 mg/l). Therefore, the plasmid pET28a is considered as the ideal vector for production of AzrS [Zhang 2015]
Purification in Shewanella xiamenensis: recombinant His-tagged enzyme from Escherichia coli strain BL21(DE3) by nickel affinity chromatography [Zhang 2015]
Names used in Shewanella xiamenensis: aerobic azoreductase [Zhang 2015]; AzoR [Zhang 2015]; AzrS [Zhang 2015]; FMN-dependent NADH-azo compound oxidoreductase (UniProt) [Zhang 2015]; FMN-dependent NADH-azoreductase (UniProt) [Zhang 2015]

References:
[Chen 2006] Chen, H. Recent advances in azo dye degrading enzyme research (2006), Curr. Protein Pept. Sci., 7, 101-111.
[Ooi 2009] Ooi, T.; Shibata, T.; Matsumoto, K.; Kinoshita, S.; Taguchi, S. Comparative enzymatic analysis of azoreductases from bacillus sp. B29 (2009), Biosci. Biotechnol. Biochem., 73, 1209-1211.
[Bafana 2008b] Bafana, A.; Chakrabarti, T. Lateral gene transfer in phylogeny of azoreductase enzyme (2008), Comput. Biol. Chem., 32, 191-197.
[Macwana 2009] Macwana, S.R.; Punj, S.; Cooper, J.; Schwenk, E.; John, G.H. Identification and Isolation of an Azoreductase from Enterococcus faecium (2009), Curr. Issues Mol. Biol., 12, 43-48.
[Yang 2013a] Yang, Y.; Lu, L.; Gao, F.; Zhao, Y. Characterization of an efficient catalytic and organic solvent-tolerant azoreductase toward methyl red from Shewanella oneidensis MR-1 (2013), Environ. Sci. Pollut. Res. Int., 20, 3232-3239.
[Shobana 2012] Shobana, S.; Berla Thangam, E.; Kasmir Raja, S. Evolutionary trace analysis of azoreductase at the ligand binding site and enhancing the active site through site directed mutagenesis (2012), J. Proteomics Bioinform., 5, 222-225.
[Yang 2013b] Yang, Y.; Wei, B.; Zhao, Y.; Wang, J. Construction of an integrated enzyme system consisting azoreductase and glucose 1-dehydrogenase for dye removal (2013), Biores. Technol., 130, 517-521 .
[Ryan 2017] Ryan, A. Azoreductases in drug metabolism (2017), Br. J. Pharmacol., 174, 2161-2173 .
[Lu 2014] Lu, L.; Yang, Y.; Lin, H.; Gao, F.; Zhao, Y. Construction, expression and characterization of fusion enzyme containing azoreductase and glucose 1-dehydrogenase for dye removal (2014), Int. Biodeter. Biodegrad., 87, 81-86 .
[Haghshenas 2016] Haghshenas, H.; Kay, M.; Dehghanian, F.; Tavakol, H. Molecular dynamics study of biodegradation of azo dyes via their interactions with AzrC azoreductase (2016), J. Biomol. Struct. Dyn., 34, 453-462 .
[Zhang 2015] Zhang, X.; Ng, I.; Chang, J. Cloning and characterization of a robust recombinant azoreductase from Shewanella xiamenensis BC01 (2015), J. Taiwan Inst. Chem. Eng., 61, 97-105 .
[Valenzuela-Garcia 2020] Valenzuela-Garcia, L.I.; Zapata, B.L.; Ramirez-Ramirez, N.; Huchin-Mian, J.P.; Robleto, E.A.; Ayala-Garcia, V.M.; Pedraza-Reyes, M. Novel biochemical properties and physiological role of the flavin mononucleotide oxidoreductase YhdA from Bacillus subtilis (2020), Appl. Environ. Microbiol., 86, e1688-20 .
[Suzuki 2019] Suzuki, H. Remarkable diversification of bacterial azoreductases primary sequences, structures, substrates, physiological roles, and biotechnological applications (2019), Appl. Microbiol. Biotechnol., 103, 3965-3978 .